nav2.L role in gut development in Xenopus
GO-CAM causal activity model. Organism: Xenopus laevis.

Activities:
1. activity of nav2.L [PMID 38152138]
   is causally upstream of or within embryonic digestive tract morphogenesis [PMID 38152138]

Gene products: nav2.L